Pathway figure: Key components searched for in five investigated immune related pathways
Paper: Comparative genomic study of arachnid immune systems indicates loss of βGRPs and the IMD pathway. Jesper Bechsgaard, et al. J Evol Biol. ;29(2):277-291. PMC4744526, F1
Candidate Drosophila melanogaster genes, from OCR of the figure and alias matching: imd, hop, tak, Myd88, Dredd, hep, Jra

Caption: Key components searched for in five investigated immune related pathways. The tri-spine horseshoe crab Tachypleus tridentatus model of clotting is redrawn from (), and the fruit fly Drosophila melanogaster models of signalling pathways are redrawn from (). Clotting: dark blue represents pathogen surface molecules that initiate the clotting pathway, brown represents cascade molecules, and grey represents end product. Toll: dark blue represents pathogen surface molecules that initiate the Toll pathway, dark green represents recognition molecules, blue represents signalling molecules, and red represents transcription factor. IMD: dark blue represents pathogen surface molecules that initiate the Toll pathway, green represents recognition molecules, orange represents signalling molecules, and purple represents transcription factor. JNK: light green represents signalling molecules, and light brown represents transcription factors. JAK/STAT: yellow represents ligand of domeless released upon infection (not searched for), pink represents signalling molecules, and turquoise represents transcription factor.
